# SEPTIN6
Type: protein
Organism: Homo sapiens
Identifier: Q14141
Protein name: Septin-6

Curated causal relations that act on it:
- SEPTIN12 (Septin-12) down-regulates SEPTIN6 by binding.
  Evidence (PMID 18047794; Homo sapiens, HeLa cell): Sept12 interacts with sept6 and this interaction alters the filament structure of sept6 in hela cells.